# multidrug resistance protein MdtO
KEGG ortholog K15547
Symbol: mdtO

[Genes in model organisms]
  Escherichia coli K-12 MG1655: mdtO
